MNXR166002: NAD(+)--protein-arginine ADP-ribosyltransferase

Reaction: L-arginyl-[protein] + NAD(+) = N(omega)-(ADP-D-ribosyl)-L-arginyl-[protein] + nicotinamide
Not balanced or not checked.
Compounds:
- L-arginyl-[protein] (MNXM1090164; rheaG:10532)
- NAD(+) (MNXM8; chebi:57540), C21H26N7O14P2, charge -1, SMILES NC(=O)C1=CC=C[N+]([C@@H]2O[C@H](COP(=O)([O-])OP(=O)([O-])OC[C@H]3O[C@@H](N4C=NC5=C4N=CN=C5N)[C@H](O)[C@@H]3O)[C@@H](O)[C@H]2O)=C1
- N(omega)-(ADP-D-ribosyl)-L-arginyl-[protein] (MNXM1091029; rheaG:15087)
- nicotinamide (MNXM216; chebi:17154), C6H6N2O, charge 0, SMILES NC(=O)C1=CC=CN=C1
EC numbers: 2.4.2.31 (NAD(+)--protein-arginine ADP-ribosyltransferase)

The same reaction in each source database:
- Rhea 19149: L-arginyl-[protein] + NAD(+) = N(omega)-(ADP-D-ribosyl)-L-arginyl-[protein] + nicotinamide + H(+)
